methanol--corrinoid protein Co-methyltransferase
Rhea reaction RHEA:45204

Enzyme classification: EC 2.1.1.90, methanol--corrinoid protein Co-methyltransferase
Equation: Co(I)-[methanol-specific corrinoid protein] + methanol + H(+) = methyl-Co(III)-[methanol-specific corrinoid protein] + H2O
Left side:
- Co(I)-[methanol-specific corrinoid protein]: GENERIC:17570; reactive part 5-hydroxybenzimidazolylcob(I)amide (CHEBI:60494)
- methanol: CHEBI:17790; formula CH4O, charge 0; SMILES CO
- H(+) [hydron]: CHEBI:15378; formula H, charge 1; SMILES [H+]
Right side:
- methyl-Co(III)-[methanol-specific corrinoid protein]: GENERIC:17571; reactive part Co-methyl-Co-5-hydroxybenzimidazolylcob(III)amide (CHEBI:16379)
- H2O [water]: CHEBI:15377; formula H2O, charge 0; SMILES O
Reaction SMILES (left to right): [H][C@]12[C@H](CC(N)=O)[C@@]3(C)CCC(=O)NC[C@@H](C)OP(=O)([O-])O[C@H]4[C@@H](O)[C@H](O[C@@H]4CO)N4C=[N+](C5=C4C=CC(O)=C5)[Co-4]456N1/C3=C(/C)C1=[N+]4/C(=C\C3=[N+]5/C(=C(/C)C4=[N+]6[C@]2(C)[C@@](C)(CC(N)=O)[C@@H]4CCC(N)=O)[C@@](C)(CC(N)=O)[C@@H]3CCC(N)=O)C(C)(C)[C@@H]1CCC(N)=O.CO.[H+]>>[H][C@]12[C@H](CC(N)=O)[C@@]3(C)CCC(=O)NC[C@@H](C)OP(=O)([O-])O[C@H]4[C@@H](O)[C@H](O[C@@H]4CO)N4C=[N+](C5=C4C=CC(O)=C5)[Co-3]456(C)N1/C3=C(/C)C1=[N+]4/C(=C\C3=[N+]5/C(=C(/C)C4=[N+]6[C@]2(C)[C@@](C)(CC(N)=O)[C@@H]4CCC(N)=O)[C@@](C)(CC(N)=O)[C@@H]3CCC(N)=O)C(C)(C)[C@@H]1CCC(N)=O.[H]O[H]
Status: approved, chemically balanced.
Gene Ontology function: GO:0047152 methanol-5-hydroxybenzimidazolylcobamide Co-methyltransferase activity
Cross-references: MetaCyc RXN-8095; KEGG R04384

Enzymes curated in Swiss-Prot (1 proteins, 1 organisms):
- Methanosarcina barkeri (strain Fusaro / DSM 804): mtaB, Methanol--corrinoid protein co-methyltransferase (Q46EH3; experimental; PMID:9057830, PMID:9363780)

Literature: PMID:9363780, PMID:6438059, PMID:9057830, PMID:10215883
